Organism: Shewanella putrefaciens (strain CN-32 / ATCC BAA-453)

Sub-pathway: UDP from UMP (UMPK route)
Step 1 of 1: Uridylate kinase, gene pyrH (Sputcn32_1350), UniProt A4Y545, EC 2.7.4.22
  UMP + ATP = UDP + ADP [RHEA:24400]
  Regulation: Allosterically activated by GTP. Inhibited by UTP.
  Location: Cytoplasm
  Function: Catalyzes the reversible phosphorylation of UMP to UDP.
  Evidence for the pathway: by sequence model

Sub-pathway: CTP from UDP
Step 2 of 2: CTP synthase, gene pyrG (Sputcn32_2758), UniProt A4Y944, EC 6.3.4.2
  UTP + L-glutamine + ATP + H2O = CTP + L-glutamate + ADP + phosphate + 2 H(+) [RHEA:26426]
  L-glutamine + H2O = L-glutamate + NH4(+) [RHEA:15889]
  UTP + NH4(+) + ATP = CTP + ADP + phosphate + 2 H(+) [RHEA:16597]
  Regulation: Allosterically activated by GTP, when glutamine is the substrate; GTP has no effect on the reaction when ammonia is the substrate. The allosteric effector GTP functions by stabilizing the protein conformation that binds the tetrahedral intermediate(s) formed during glutamine hydrolysis. Inhibited by the product CTP, via allosteric rather than competitive inhibition.
  Evidence for the pathway: by sequence model

Pathway: CTP biosynthesis via de novo pathway (pyrimidine metabolism) in Shewanella putrefaciens (strain CN-32 / ATCC BAA-453).
